A human disease entry

Genes
(CAFD1) PRKACA (protein kinase cAMP-activated catalytic subunit alpha)
(CAFD2) PRKACB (protein kinase cAMP-activated catalytic subunit beta)

The disease described above: Cardioacrofacial dysplasia
KEGG disease H02506
Category: Congenital malformation

Cardioacrofacial dysplasia (CAFD) is a congenital malformation syndrome caused by mutations in PRKACA and PRKACB, that encode the catalytic subunits of protein kinase A. Affected individuals shared an atrioventricular septal defect or a common atrium along with postaxial polydactyly.

Classification
Human diseases in ICD-11 classification > 20 Developmental anomalies > Multiple developmental anomalies or syndromes > LD2F  Syndromes with multiple structural anomalies, without predominant body system involvement

Cross-references
ICD-11: LD2F.1Y
OMIM: 619142 619143

References
Palencia-Campos A et al. Germline and Mosaic Variants in PRKACA and PRKACB Cause a Multiple Congenital Malformation Syndrome. Am J Hum Genet 107:977-988 (2020) doi:10.1016/j.ajhg.2020.09.005
Soberg K et al. Identification and characterization of novel mutations in the human gene encoding the catalytic subunit Calpha of protein kinase A (PKA). PLoS One 7:e34838 (2012) doi:10.1371/journal.pone.0034838
Espiard S et al. PRKACB variants in skeletal disease or adrenocortical hyperplasia: effects on protein kinase A. Endocr Relat Cancer 27:647-656 (2020) doi:10.1530/ERC-20-0309
